ASPM (asp (abnormal spindle) homolog, microcephaly associated (Drosophila))
Signalling relations curated in SPIKE. Organism: Homo sapiens.

- Interacts with: SMYD2 (Y2H) [PMID 17145710, 17353931]; EIF6 (Y2H) [PMID 17145710, 17353931]; CDK4 (Y2H) [PMID 17145710, 17353931]